Target: NUDT3
Organism: Homo sapiens
Identifier: O95989
Protein name: Diphosphoinositol polyphosphate phosphohydrolase 1

Regulation collected from pathway and interaction resources:
1. Signalling regulators without a cited paper, each activates NUDT3: DYRK4, PTK2B [Wang]
2. AR (Androgen receptor) regulates transcription of NUDT3 [HTRIdb; PMID 20610535]
3. FOXP3 (Forkhead box protein P3) regulates transcription of NUDT3 [HTRIdb; PMID 20554955]
4. Binding partners, no direction known: ASB13 [HPRD, Lit-BM-17, SPIKE; PMID 16169070, 21900206]; RAB17 [HPRD, SPIKE; PMID 16169070]; RPL8 [HPRD, SPIKE; PMID 16169070]; RPLP1 [HPRD, Lit-BM-17, SPIKE; PMID 16169070, 21900206]; SOX30 [HPRD, SPIKE; PMID 16189514]

Intercellular roles and location: intracellular